MAP3K7
Organism: Homo sapiens
Identifier: O43318
Protein name: Mitogen-activated protein kinase kinase kinase 7

Regulation collected from pathway and interaction resources:
1. TAB2 (TGF-beta-activated kinase 1 and MAP3K7-binding protein 2) activates MAP3K7 [ACSN, BioGRID, Cui2007, DIP, HINT, HPRD, InnateDB, IntAct, KEGG, KEGG-MEDICUS, Lit-BM-17, Macrophage, NetPath, SIGNOR, SPIKE, Wang; PMID 27426733, 31250519, 36130827, 14743216, 22158122, 11259596, 16845370, 17158449, 18021073, 21903422, 22081109, 25642820, 31127032, 32707033, 35271311, 8638164, 18180283, 10882101, 12242293, 12609980, 14633987, 14670075, 15590691, 16603398, 17384642, 20200282, 19026643, 19232515, 19556242, 19955178, 20194509, 20538596, 22167179, 24061540, 24912525, 26432169, 27468689, 10838074, 11460167, 12372426, 11809792, 15327770, 17172402, 16251197, 17145710, 20932475, 10391247, 11280761, 11477091, 12620219, 14660645, 15082531, 15125833, 16799562, 17301840, 17363905, 18264787, 18641653, 18988627, 19161412, 20164171, 21041997, 21071413, 21133840, 21232017, 22941947, 23180781, 23331499, 23681101, 24403530, 24699077, 24958845, 26192618]
2. TAB1 (TGF-beta-activated kinase 1 and MAP3K7-binding protein 1) activates MAP3K7 [BioGRID, Cui2007, DIP, HINT, HPRD, InnateDB, IntAct, KEGG, KEGG-MEDICUS, Lit-BM-17, Macrophage, NetPath, SIGNOR, SPIKE, Wang; PMID 23934659, 35352799, 14743216, 22158122, 10702308, 16845370, 19232515, 20538596, 27880917, 32707033, 33961781, 35271311, 8638164, 10838074, 18180283, 10921914, 12429732, 14670075, 15590691, 17348859, 20200282, 21903422, 25241761, 12242293, 12624112, 12975377, 16260783, 18456659, 19026643, 19556242, 22167179, 24912525, 26432169, 27468689, 10882101, 11259596, 11460167, 12372426, 14633987, 10094049, 11809792, 12859960, 17172402, 17299140, 16289117, 17145710, 17560374, 19775907, 18988627, 21071413, 23180781, 23331499]
3. TRAF6 (TNF receptor-associated factor 6) activates MAP3K7 [ACSN, BioGRID, Cui2007, HINT, HPRD, InnateDB, IntAct, KEGG, KEGG-MEDICUS, Lit-BM-17, Macrophage, NetPath, REACH, SIGNOR, SPIKE, Wang; PMID 18758450, 18922473, 28024152, 31885808, 10094049, 12496252, 16543409, 19521662, 19675569, 19820695, 27249171, 10882101, 10921914, 11259596, 11809792, 12609980, 14633987, 16517750, 19232515, 11518704, 12242293, 19112497, 19843958, 21822258, 22643835, 22851693, 22924441, 24434549, 25963657, 26038599, 27501752, 10702308, 17079228, 17947236, 17965022, 33193435, 16410796, 17145710, 21245467]
4. MAP3K7 (Mitogen-activated protein kinase kinase kinase 7) activates MAP3K7 [BioGRID, CancerCellMap, HINT, HPRD, InnateDB, Kinexus, NetPath, PhosphoSite, SIGNOR, SPIKE, dbPTM, iPTMnet, phosphoELM; PMID 21817100, 9556573, 12482967, 14960582, 12624112, 19232515, 20538596, 27497262, 34490261, 10838074, 11259596, 18758450, 10702308, 15590691, 10094049, 11809792, 12242293, 12547194, 12859960, 14633987, 14670075, 14743216, 15764709, 15894542, 17079228, 17172402, 20038579, 18617512, 19775907, 16845370]
5. MAP2K6 (Dual specificity mitogen-activated protein kinase kinase 6) acts on MAP3K7 [BioGRID, HINT, HPRD, InnateDB, KEGG, PhosphoPoint; PMID 11460167, 23606331, 10094049, 10702308, 10838074, 12242293, 12482967, 12609980, 12624112, 14633987, 15590691, 15764709, 16893890, 17079228, 17363905, 17363973, 17384642, 19675569, 20932476, 23825189, 21220427]
6. PRKCQ (Protein kinase C theta type) activates MAP3K7 [ACSN, KEGG, TCRcuration, Wang; PMID 10652356, 15214048, 15536066, 16606694, 17363905, 17544292, 17548359, 18784374, 19201850, 20164171, 23077238, 23109003, 23433459, 23474202, 23886063, 25960930, 26192618]
7. IKBKB (Inhibitor of nuclear factor kappa-B kinase subunit beta) acts on MAP3K7 [BioGRID, HINT, HPRD, InnateDB, IntAct, KEGG, NetPath, PhosphoPoint, SPIKE, Wang; PMID 18316610, 17363905, 17363973, 18456659, 20932476, 24270572, 32410369, 33895773, 10022904, 10195894, 10779355, 11460167, 9689078, 10187861, 10807933, 12547194]
8. TAB3 (TGF-beta-activated kinase 1 and MAP3K7-binding protein 3) activates MAP3K7 [HINT, InnateDB, IntAct, KEGG-MEDICUS, Macrophage, NetPath, SIGNOR, SPIKE, Wang; PMID 18021073, 21903422, 22081109, 31127032, 32707033, 35271311, 14633987, 14670075, 17158449, 17384642, 14743216, 17145710]
9. CHUK (Inhibitor of nuclear factor kappa-B kinase subunit alpha) acts on MAP3K7 [BioGRID, HINT, HPRD, InnateDB, IntAct, KEGG, Lit-BM-17, NetPath, PhosphoPoint, SPIKE, Wang; PMID 10187861, 10094049, 33895773, 18949366, 25241761, 16893890, 20200282, 9742107, 12547194, 17145710, 2547194]
10. RIPK2 (Receptor-interacting serine/threonine-protein kinase 2) activates MAP3K7 [InnateDB, Macrophage, Wang; PMID 17348859, 17947236, 17965022, 18079694, 10702308, 15075345, 17079228]
11. NOD2 (Nucleotide-binding oligomerization domain-containing protein 2) acts on MAP3K7 [HINT, InnateDB, Macrophage; PMID 15075345, 17348859, 17965022, 10702308, 17079228, 17947236]
12. TRAF2 (TNF receptor-associated factor 2) activates MAP3K7 [Cui2007, InnateDB, KEGG, KEGG-MEDICUS, NetPath, SIGNOR, SPIKE, Wang; PMID 14633987, 17384642, 12547194, 20038579, 14743216, 17145710]
13. FBXW5 (F-box/WD repeat-containing protein 5) inhibits MAP3K7 [BioGRID, InnateDB, NetPath, SPIKE, Wang; PMID 33962073, 19232515, 17244613]
14. MAP2K7 (Dual specificity mitogen-activated protein kinase kinase 7) activates MAP3K7 [HINT, IntAct, KEGG, Lit-BM-17, SPIKE, Wang; PMID 17110930, 17709393, 25241761]
15. MAP4K4 (Mitogen-activated protein kinase kinase kinase kinase 4) activates MAP3K7 [HPRD, InnateDB, KEGG, PhosphoPoint, SIGNOR, SignaLink3; PMID 10807933, 23331499, 9890973]
16. PEBP1 (Phosphatidylethanolamine-binding protein 1) activates MAP3K7 [HPRD, InnateDB; PMID 11585904, 23180781, 23331499]
17. UBE2N (Ubiquitin-conjugating enzyme E2 N) inhibits MAP3K7 [Macrophage, Wang; PMID 10702308, 17079228, 17965022]
18. CAMK2A+CAMK2B+CAMK2D+CAMK2G complex activates MAP3K7 [SPIKE; PMID 12482967, 21181886]
19. CYLD (Ubiquitin carboxyl-terminal hydrolase CYLD) activates MAP3K7 [BioGRID, SIGNOR; PMID 18332137, 29291351]
20. HIPK2 (Homeodomain-interacting protein kinase 2) acts on MAP3K7 [CancerCellMap, HINT, HPRD, PhosphoPoint; PMID 15082531, 23565059]
21. IRAK1 (Interleukin-1 receptor-associated kinase 1) activates MAP3K7 [HPRD, InnateDB, NetPath, PhosphoPoint, SPIKE, Wang; PMID 12242293, 17197697]
22. MAP3K14 (Mitogen-activated protein kinase kinase kinase 14) acts on MAP3K7 [HPRD, KEGG, NetPath, PhosphoPoint, SPIKE; PMID 10094049, 17145710]
23. MAP3K3 (Mitogen-activated protein kinase kinase kinase 3) acts on MAP3K7 [HPRD, InnateDB, Lit-BM-17, NetPath, PhosphoPoint, Wang; PMID 16260783, 19843958]
24. MAP3K5 (Mitogen-activated protein kinase kinase kinase 5) acts on MAP3K7 [HPRD, InnateDB, Lit-BM-17, PhosphoPoint; PMID 10921914, 22167179]
25. MAP4K1 (Mitogen-activated protein kinase kinase kinase kinase 1) activates MAP3K7 [HPRD, InnateDB, NetPath, PhosphoPoint, SPIKE, SignaLink3, Wang; PMID 10224067, 23331499]
26. MAPK8 (Mitogen-activated protein kinase 8) acts on MAP3K7 [HINT, HPRD, InnateDB, PhosphoPoint; PMID 11865055, 17709393]
27. PPP2CA (Serine/threonine-protein phosphatase 2A catalytic subunit alpha isoform) inhibits MAP3K7 [DEPOD, NetPath, SIGNOR, SPIKE; PMID 17079228, 18299321]
28. PTPN6 (Tyrosine-protein phosphatase non-receptor type 6) inhibits MAP3K7 [InnateDB, SIGNOR; PMID 17079228, 31130074]
29. RIPK1 (Receptor-interacting serine/threonine-protein kinase 1) activates MAP3K7 [InnateDB, SIGNOR, Wang; PMID 18570872, 21133840]
30. SMAD6 (SMAD family member 6) inhibits MAP3K7 [BioGRID, HPRD, InnateDB, SIGNOR, Wang; PMID 10748100, 11737269]
31. TGFBR2 (TGF-beta receptor type-2) activates MAP3K7 [SignaLink3, Wang; PMID 16360132, 23331499]
32. TLR3 (Toll-like receptor 3) activates MAP3K7 [InnateDB, Wang; PMID 12609980, 16115877]
33. TNF (Tumor necrosis factor) acts on MAP3K7 [REACH, Sparser, Wang; PMID 15590691, 19393267]
34. XIAP (E3 ubiquitin-protein ligase XIAP) activates MAP3K7 [Cui2007, HPRD, InnateDB, Wang; PMID 12048196, 11865055]
35. CAMK2G (Calcium/calmodulin-dependent protein kinase type II subunit gamma) activates MAP3K7 [Cui2007, SIGNOR, Wang; PMID 12482967]
36. EIF2AK2 (Interferon-induced, double-stranded RNA-activated protein kinase) acts on MAP3K7 [HPRD, InnateDB, PhosphoPoint; PMID 12609980]
37. FGFR3 (Fibroblast growth factor receptor 3) activates MAP3K7 [SIGNOR; PMID 24466111]
38. IL1RL1 (Interleukin-1 receptor-like 1) activates MAP3K7 [SIGNOR; PMID 35238669]
39. MAP2K4 (Dual specificity mitogen-activated protein kinase kinase 4) acts on MAP3K7 [HPRD, PhosphoPoint; PMID 12556533]
40. MAPK14 (Mitogen-activated protein kinase 14) inhibits MAP3K7 [CancerCellMap, HPRD, PhosphoPoint, Wang; PMID 12589052]
41. NR2C2 (Nuclear receptor subfamily 2 group C member 2) acts on MAP3K7 [Kinexus; PMID 10838074]
42. PELI1 (E3 ubiquitin-protein ligase pellino homolog 1) activates MAP3K7 [InnateDB, Wang; PMID 12804775]
43. PINK1 (Serine/threonine-protein kinase PINK1, mitochondrial) activates MAP3K7 [SIGNOR; PMID 22643835]
44. PPM1B (Protein phosphatase 1B) inhibits MAP3K7 [DEPOD, HPRD, InnateDB, KEGG, SIGNOR, Wang; PMID 11104763]
45. PPM1F (Protein phosphatase 1F) inhibits MAP3K7 [SIGNOR; PMID 28906490]
46. PPM1L (Protein phosphatase 1L) inhibits MAP3K7 [DEPOD, HPRD, SIGNOR; PMID 12556533]
47. PPP2CB (Serine/threonine-protein phosphatase 2A catalytic subunit beta isoform) acts on MAP3K7 [DEPOD; PMID 17079228]
48. PPP6C (Serine/threonine-protein phosphatase 6 catalytic subunit) inhibits MAP3K7 [DEPOD, IntAct, NetPath, SIGNOR, SPIKE; PMID 17079228]
49. SMAD7 (SMAD family member 7) activates MAP3K7 [CancerCellMap, Cui2007, HPRD, InnateDB, NetPath, SPIKE, Wang; PMID 12589052]
50. STRADB (STE20-related kinase adapter protein beta) acts on MAP3K7 [HPRD, InnateDB, PhosphoPoint; PMID 12048196]
51. TGFB1 (Transforming growth factor beta-1 proprotein) activates MAP3K7 [Sparser, Wang; PMID 18299321]
52. TGFBR1 (TGF-beta receptor type-1) activates MAP3K7 [Cui2007, HPRD, Wang; PMID 18758450]
53. TRAF3 (TNF receptor-associated factor 3) activates MAP3K7 [SIGNOR; PMID 26882989]
54. TRIM8 (E3 ubiquitin-protein ligase TRIM8) activates MAP3K7 [SIGNOR; PMID 22084099]
55. WNT1 (Proto-oncogene Wnt-1) activates MAP3K7 [ACSN, Wang; PMID 14960582]
56. Signalling regulators without a cited paper, each activates MAP3K7: BMP2, BMP4, BMPR1A, BMPR1B, BMPR2, CRK, CRKL, DBNL, EFNB1, EPHB1, EPHB2, GNAI1, GNB1, GNGT1, GRAP2, HJV, IL1A, IL1R1, LAT, LCP2, MAP4K5, MYD88, POSTN, RGMA, RGMB, TGFB2, TGFB3, TICAM1, TLR2 [Wang]; CAMK2A, MAP3K1 [Cui2007, Wang]; CD40LG, SCYL1, SYK [KEGG]
57. Signalling regulators without a cited paper, each inhibits MAP3K7: MAPK11, UBE2V1 [Wang]
58. AR (Androgen receptor) regulates transcription of MAP3K7 [HTRIdb; PMID 20610535]
59. E2F4 (Transcription factor E2F4) induces transcription of MAP3K7 [DoRothEA-A, HTRIdb, PAZAR, RegNetwork, TRED, DoRothEA confidence A; PMID 17531812]
60. FOXP3 (Forkhead box protein P3) regulates transcription of MAP3K7 [HTRIdb; PMID 20554955]
61. hsa-miR-10a-5p targets the mRNA of MAP3K7 [miRTarBase; PMID 20624982]
62. hsa-miR-129 targets the mRNA of MAP3K7 [miRTarBase; PMID 32048803]
63. Ubiquitination at Lys34 by TRAF6 [SIGNOR; PMID 18758450]
64. Polyubiquitination at Lys158 by TRIM8 [SIGNOR; PMID 22084099]
65. Ubiquitination at Lys158 by TRAF2 [SIGNOR; PMID 20038579]
66. Phosphorylation at Thr178 by MAP3K7 [PhosphoSite, RLIMS-P, SIGNOR; PMID 20538596, 28106845]
67. Phosphorylation at Thr184 by MAP3K7 [HPRD, KEA, PhosphoSite, SIGNOR, phosphoELM; PMID 10838074, 20538596]; NR2C2 [KEA; PMID 10838074]
68. Dephosphorylation at Thr187 by PPP6C [DEPOD, SIGNOR; PMID 17079228]; PPP2CA [DEPOD, SIGNOR; PMID 17079228]; PPP2CB [DEPOD; PMID 17079228]
69. Phosphorylation at Thr187 by MAP3K7 [HPRD, KEA, PhosphoSite, REACH, RLIMS-P, SIGNOR, phosphoELM; PMID 10838074, 15590691, 16845370, 18299321, 19675569, 20538596, 21512573, 22307082, 25050617, 26648529, 28106845]; PPP6C [SIGNOR; PMID 17079228]; PPP2CA [SIGNOR; PMID 17079228]; NR2C2 [KEA; PMID 10838074]
70. Dephosphorylation at Ser192 by PPM1B [DEPOD; PMID 11104763]
71. Phosphorylation at Ser192 by MAP3K7 [HPRD, KEA, PhosphoSite, RLIMS-P, SIGNOR, phosphoELM; PMID 10702308, 10838074, 20538596, 26189595, 27469142, 28106845]
72. Binding partners, no direction known: COPS5 [SPIKE; PMID 20936779]; DYNC2I2 [InnateDB, Lit-BM-17; PMID 19521662]; MALT1 [SPIKE, Wang; PMID 17948050]; MAPK8IP1 [HINT, HPRD, IntAct, SPIKE; PMID 16840345, 17709393, 18286207]; TNFRSF1A [InnateDB, Wang; PMID 16115877]; UBC [HINT, IntAct, SPIKE; PMID 16845370, 19820695, 28190767, 32410369]; VRK2 [HINT, HPRD; PMID 17709393, 18286207]

Intercellular roles and location: intracellular, plasma membrane, receptor
SIGNOR pathways: COVID-19 Causal Network; EBV infection; IL1 Signaling ; Inflammosome Activation; Inhibition of Apoptosis; NF-KB Canonical; P38 Signaling; SAPK/JNK Signaling; SARS-CoV INFLAMMATORY RESPONSE; SARS-CoV MAPK PERTURBATION; TGF-beta Signaling; Toll like receptors; iCAF signaling in PDAC
NetPath pathways: B cell receptor (BCR); Interleukin-1 (IL-1); Interleukin-6 (IL-6); Receptor activator of nuclear factor kappa-B ligand (RANKL); T Cell Receptor (TCR); TNF-related weak inducer of apoptosis (TWEAK); Transforming growth factor beta (TGF-beta) receptor; Tumor necrosis factor (TNF) alpha; Wnt
SignaLink pathways: B-cell receptor; Innate immune pathways; JAK/STAT; Receptor tyrosine kinase; T-cell receptor; TGF; TNF pathway; Toll-like receptor; WNT